Pathway figure: mTORC1 amplifies the ATF4-dependent de novo serine-glycine pathway to supply glycine during TGFB1––induced collagen biosynthesis
Paper: mTORC1 amplifies the ATF4-dependent de novo serine-glycine pathway to supply glycine during TGF-β1––induced collagen biosynthesis. Brintha Selvarajah, et al. Sci Signal. 2019 May 21;12(582):eaav3048. PMC6584619, F8
Possible Homo sapiens genes, matched automatically to the figure's text: ATF4, SMAD3, SHMT2, PSPH, PSAT1, PHGDH

Caption: TGF-β1 ligation of the TGF-β receptor complex leads to a Smad3 dependent increase in ATF4 mRNA abundance as well as mTOR activation. Activated mTORC1/4E-BP1 signaling in turn promotes ATF4 protein production through a translational mechanism. ATF4 subsequently promotes the transcriptional increase of SLC2A1/GLUT1 and key serine-glycine pathway genes. These then act together to promote glucose-derived glycine biosynthesis in order to support enhanced collagen synthesis rates in activated myofibroblasts. (TGF-β1: Transforming growth factor β1; mTORC1: mechanistic target of rapamycin complex 1; GLUT1: glucose transporter 1; G6P: glucose 6-phosphate; 3-PG: 3-Phosphoglycerate; PHGDH: phosphoglycerate dehydrogenase; 3-PHP: 3-phosphohydroxypyruvate; PSAT1: phosphoserine aminotransferase 1; 3PS: 3-phosphoserine; PSPH: phosphoserine phosphatase; SHMT2: serine hydroxymethyltransferase 2; OXPHOS: oxidative phosphorylation).
